Pathway figure: Recognition of extended linear and cyclised polyketide mimics by a type II acyl carrier protein
Paper: Recognition of extended linear and cyclised polyketide mimics by a type II acyl carrier protein †Electronic supplementary information (ESI) available: Detailed experimental procedures and characterisation data for all new compounds, additional spectra and structural statistics for derivatised ACP three-dimensional structures. See DOI: 10.1039/c5sc03864b Click here for additional data file.  . Xu Dong, et al. Chem Sci. 2016 Mar 1;7(3):1779-1785. PMC5595124, F1

Caption: . Proposed biosynthetic pathway to actinorhodin 1. The polyketone 2 is attached to holo-ACP during the elongation of the polyketide backbone to the full sixteen carbon chain-length. Both studies in vivo and in vitro showed the proteins encoded by actI (KS/CLF and ACP), the so-called minimal PKS catalyses the generation of the full-length polyketide chain. The minimal PKS also partially controlled the C7–C12 ring closure to yield SEK4 as well as a mis-cyclised product formed from the C10–C15 ring closure (SEK4b). Ketide units are depicted in the keto-forms although these are likely to be a mixture of keto–enol tautomers.
